EC 1.1.1.102: 3-dehydrosphinganine reductase (BRENDA)
Reaction: sphinganine + NADP+ = 3-dehydrosphinganine + NADPH + H+
Class: Oxidoreductases > Acting on the CH-OH group of donors > With NAD+ or NADP+ as acceptor
Synonyms: 3-KDS reductase, 3-ketodihydrosphingosine reductase, 3-ketosphinganine reductase, 3-oxosphinganine reductase, 3-oxosphinganine:NADPH oxidoreductase, 3KDSR, D-3-dehydrosphinganine reductase, D-3-oxosphinganine reductase, D-3-oxosphinganine:B-NADPH oxidoreductase, DSR, FVT-1, Fvt1, h-FTV-1, KDS reductase, Ksr1p, KsrA, m-FTV-1, More, TSC10, TSC10A, Tsc10p
BRENDA pathways: ceramide biosynthesis
KEGG pathways: Sphingolipid metabolism
MetaCyc pathways: ceramide de novo biosynthesis; sphingolipid biosynthesis (plants); sphingolipid biosynthesis (yeast)

Beeler, T.; Bacikova, D.; Gable, K.; Hopkins, L.; Johnson, C.; Slife, H.; Dunn, T. The Saccharomyces cerevisiae TSC10/BR265w gene encoding 3-ketosphinganine reductase is identified in a screen for temperature-sensitive suppressors of the Ca2+-sensitive csg2delta mutant (1998), J. Biol. Chem., 273, 30688-30694.
Organisms: Saccharomyces cerevisiae
Natural substrates and products: 2-amino-1-hydroxyoctadecan-3-one + NADPH -> 2-amino-1,3-dihydroxyoctadecane + NADP+
Substrates and products: 2-amino-1-hydroxyoctadecan-3-one + NADPH -> (2S,3R)-2-aminooctadecane-1,3-diol + NADP+
Cofactors: NADPH
Activators (+): tergitol (0.2%, 10fold activation of 2-amino-1-hydroxyoctadecane-3-one reduction)
Cloning: expressed in Escherichia coli, Myc-His-tagged enzyme
Purification: recombinant Myc-His-tagged enzyme, Ni-NTA agarose
Names used: 3-ketosphinganine reductase

Mandon, E.C.; Ehses, I.; Rother, J.; van Echten, G.; Sandhoff, K. Subcellular localization and membrane topology of serine palmitoyltransferase, 3-dehydrosphinganine reductase, and sphinganine N-acyltransferase in mouse liver (1992), J. Biol. Chem., 267, 11144-11148.
Organisms: Mus musculus
Natural substrates and products: (S)-2-amino-1-hydroxyoctadecan-3-one + NADPH -> (S)-2-amino-1-(R)-3-dihydroxyoctadecane + NADP+ (enzyme acts at the cytoplasmic side of endoplasmic reticulum)
Substrates and products: (S)-2-amino-1-hydroxyoctadecan-3-one + NADPH -> (S)-2-amino-1-(R)-3-dihydroxyoctadecane + NADP+
Cofactors: NADPH
Specific activity: 0.000121 µmol/min/mg (vesicles from smooth and rough endoplasmic reticulum)
Source tissue: liver

Stoffel, W.; LeKim, D.; Sticht, G. Stereospecificity of the NADPH-dependent reduction reaction of 3-oxodihydrosphingosine (2-amino-1-hydroxyoctadecane-3-one) (1968), Hoppe-Seyler's Z. Physiol. Chem., 349, 1637-1644.
Organisms: Bos taurus, Rattus norvegicus
Substrates and products: (S)-2-amino-1-hydroxyeicosane-3-one + NADPH -> (S)-2-amino-1-(R)-3-dihydroxyeicosane + NADP+ (slower reduced than (S)-2-amino-1-hydroxyoctadecane-3-one) [Bos taurus]; (S)-2-amino-1-hydroxyoctadecan-3-one + NADPH -> (S)-2-amino-1-(R)-3-dihydroxyoctadecane + NADP+ [Bos taurus]
Cofactors: NADPH [Rattus norvegicus, Bos taurus]
KM: 0.015 mM for (S)-2-amino-1-hydroxyoctadecan-3-one [Bos taurus]; 0.03 mM for (S)-2-amino-1-hydroxyeicosane-3-one [Bos taurus]
Specific activity: 25 µmol/min/mg [Bos taurus]
Source tissue: brain [Rattus norvegicus]; cardiac muscle [Rattus norvegicus]; kidney [Rattus norvegicus]; liver [Rattus norvegicus, Bos taurus]; lung [Rattus norvegicus]; muscle [Rattus norvegicus]; spleen [Rattus norvegicus]
pH optimum: 6.5-7 [Bos taurus]
Purification: Triton X-100, ammonium sulfate, calcium apatite, density gradient [Bos taurus]

Stoffel, W.; LeKim, D.; Sticht, G. Biosynthesis of dihydrosphingosine in vitro (1968), Hoppe-Seyler's Z. Physiol. Chem., 349, 664-670.
Organisms: Rattus norvegicus, Wickerhamomyces ciferrii
Substrates and products: 2-amino-1-hydroxyoctadecan-3-one + NADPH -> (2S,3R)-2-aminooctadecane-1,3-diol + NADP+ [Wickerhamomyces ciferrii]
Cofactors: NADPH [Rattus norvegicus, Wickerhamomyces ciferrii]
Source tissue: liver [Rattus norvegicus]
pH Optimum: 6 7 [Wickerhamomyces ciferrii]

Kihara, A.; Igarashi, Y. FVT-1 is a mammalian 3-ketodihydrosphingosine reductase with an active site that faces the cytosolic side of the endoplasmic reticulum membrane (2004), J. Biol. Chem., 279, 49243-49250.
Organisms: Homo sapiens, Mus musculus
Protein: KDSR (Q06136) [Homo sapiens]; Kdsr (Q6GV12) [Mus musculus]
Substrates and products: 3-ketodihydrosphingosine + NADPH -> dihydrosphingosine + NADP+ [Homo sapiens, Mus musculus]
Cofactors: NADPH [Homo sapiens, Mus musculus]
KM: 0.003 mM for 3-ketodihydrosphingosine (pH 7.5, 37°C) [Homo sapiens]; 0.028 mM for NADPH (pH 7.5, 37°C) [Homo sapiens]
Localisation: endoplasmic reticulum [Homo sapiens, Mus musculus]; membrane (of endoplasmic reticulum) [Mus musculus]; membrane (of endoplasmic reticulum, the large hydrophilic domain, which contains putative active site residues, faces the cytosol) [Homo sapiens]
Source tissue: colon (low expression) [Homo sapiens]; heart (high expression) [Homo sapiens]; heart (low level of expression) [Mus musculus]; kidney (high expression) [Mus musculus]; leukocyte (pheripheral blood, low expression) [Homo sapiens]; lung (high expression) [Mus musculus]; placenta (highest expression) [Mus musculus]; skeletal muscle (high expression) [Homo sapiens]; skeletal muscle (low level of expression) [Mus musculus]; small intestine (high expression) [Mus musculus]; spleen (low level of expression) [Mus musculus]; stomach (high expression) [Mus musculus]; thymus (low expression) [Homo sapiens]
Cloning: expression in yeast cells [Homo sapiens, Mus musculus]
Names used: 3-ketodihydrosphingosine reductase [Homo sapiens, Mus musculus]; FVT-1 [Homo sapiens, Mus musculus]; h-FTV-1 [Homo sapiens]; KDS reductase [Homo sapiens, Mus musculus]; m-FTV-1 [Mus musculus]

Fornarotto, M.; Xiao, L.; Hou, Y.; Koch, K.A.; Chang, E.; OMalley, R.M.; Black, T.A.; Cable, M.B.; Walker, S.S. Sphingolipid biosynthesis in pathogenic fungi: identification and characterization of the 3-ketosphinganine reductase activity of Candida albicans and Aspergillus fumigatus (2006), Biochim. Biophys. Acta, 1761, 52-63.
Organisms: Aspergillus fumigatus, Candida albicans, Saccharomyces cerevisiae
Protein: gene ksrA [Aspergillus fumigatus]; gene ksr1 [Candida albicans]
Natural substrates and products: 3-dehydrosphinganine + NADPH -> sphinganine + NADP+ [Aspergillus fumigatus]; 3-dehydrosphinganine + NADPH -> sphinganine + NADP+ (the enzyme catalyzes an early step in the sphingolipid biosynthesis, overview) [Saccharomyces cerevisiae]; 3-dehydrosphinganine + NADPH -> sphinganine + NADP+ (the enzyme is not essential for cell viability, but enzyme-deficient mutants produce lower levels of inositolphosphorylceramides) [Candida albicans]
Substrates and products: 3-dehydrosphinganine + NADPH -> sphinganine + NADP+ [Saccharomyces cerevisiae]; 3-dehydrosphinganine + NADPH -> sphinganine + NADP+ (C18 substrate, molecular modeling of substrate binding, overview) [Candida albicans]
Cofactors: NADPH [Saccharomyces cerevisiae, Candida albicans, Aspergillus fumigatus]
KM: binding kinetics of substrate analogues with shorter chain lengths [Candida albicans]; 0.009 mM for 3-dehydrosphinganine (pH 7.5, recombinant enzyme) [Candida albicans]
kcat: 1.07 s-1 for 3-dehydrosphinganine (pH 7.5, recombinant enzyme) [Candida albicans]
Variants: construction of an enzyme-deficient mutant by gene replacement, the mutant produces lower levels of inositolphosphorylceramides [Candida albicans]; construction of the deletion mutant TscDELTA38p [Saccharomyces cerevisiae]
Subunits: molecular modeling of the enzyme with bound substrates, a significant portion of the aliphatic chain of 3-dehydrosphinganine protrudes from the enzyme, overview [Candida albicans]
pH optimum: 7.5 (assay at) [Saccharomyces cerevisiae, Candida albicans, Aspergillus fumigatus]
Cloning: gene ksr1, DNA and amino acid sequence determination and analysis, functional expression in Escherichia coli strain JM109(DE3) [Candida albicans]; gene ksrA, DNA and amino acid sequence determination and analysis, functional expression in Escherichia coli strain JM109(DE3) [Aspergillus fumigatus]; gene tsc10, expression of mutant tscDELTA38 in Escherichia coli strain BL21(DE3) [Saccharomyces cerevisiae]
Names used: 3-ketosphinganine reductase [Saccharomyces cerevisiae, Candida albicans, Aspergillus fumigatus]; Ksr1p [Candida albicans]; KsrA [Aspergillus fumigatus]; the enzyme belongs to the short-chain dehydrogenase/reductase family of enzymes [Saccharomyces cerevisiae, Candida albicans, Aspergillus fumigatus]; TSC10 [Saccharomyces cerevisiae]

Krebs, S.; Medugorac, I.; Roether, S.; Straesser, K.; Foerster, M. A missense mutation in the 3-ketodihydrosphingosine reductase FVT1 as candidate causal mutation for bovine spinal muscular atrophy (2007), Proc. Natl. Acad. Sci. USA, 104, 6746-6751.
Organisms: Bos taurus
Protein: KDSR (Q2KIJ5) (isoform Fvt1)
Variants: A175T (site-directed mutagenesis, naturally occuring missense mutation linked to animals with bovine spinal muscular atrophy. Protein exhibits no detectable in vitro catalytic activity, but the mutated gene complements the growth defect of a homologous yeast knock-out strain as well as the healthy variant)
Application: food industry (naturally occuring missense mutation A175T is linked to animals with bovine spinal muscular atrophy. Protein exhibits no detectable in vitro catalytic activity, but the mutated gene complements the growth defect of a homologous yeast knock-out strain as well as the healthy variant)
Names used: Fvt1

Gupta, S.D.; Gable, K.; Han, G.; Borovitskaya, A.; Selby, L.; Dunn, T.M.; Harmon, J.M. Tsc10p and FVT1: Topologically distinct short-chain reductases required for long-chain base synthesis in yeast and mammals (2009), J. Lipid Res., 50, 1630-1640.
Organisms: Homo sapiens, Saccharomyces cerevisiae
Substrates and products: 3-dehydrosphinganine + NADPH + H+ -> sphinganine + NADP+ [Homo sapiens, Saccharomyces cerevisiae]; FVT1 can replace Tsc10p in yeast [Homo sapiens]; FVT1 is able to support growth of tsc10DELTA mutant cells at 26°C, but not at 37°C [Saccharomyces cerevisiae]
Inhibitors (-): siRNA (reduces expression of transfected FVT1 mRNA and protein by at least 70%) [Homo sapiens]
Localisation: cytoplasm (C-terminus of FVT1) [Homo sapiens]; cytoplasm (N- and C-terminus of Tsc10p) [Saccharomyces cerevisiae]; endoplasmic reticulum (N-terminal membrane-spanning domain in FVT1 orients to place it in the endoplasmic reticulum lumen) [Homo sapiens]; endoplasmic reticulum (Tsc10p localizes to the yeast endoplasmic reticulum membrane) [Saccharomyces cerevisiae]
Source tissue: HEK-293 cell [Homo sapiens]
Variants: A175T (mutation is deleterious to the human enzyme) [Homo sapiens]; mutation of any of the three residues that constitute the catalytic triad of FVT1 do not completely inactivate the enzyme, as it is able to support growth of tsc10DELTA mutant cells at 26°C, but not at 37°C. Deletion of residues 4-26 from the FVT1-GFP protein abolishes ER localization [Homo sapiens]
Subunits: tetramer (gel filtration) [Homo sapiens, Saccharomyces cerevisiae]
Molecular weight: 150000 Da (gel filtration) [Saccharomyces cerevisiae]; 150000 Da (gel filtration1) [Homo sapiens]
Cloning: FVT1 expressed in CHO cells or yeast [Homo sapiens]; TSC10p expressed in CHO cells or yeast [Saccharomyces cerevisiae]
Names used: Fvt1 [Homo sapiens]; Tsc10p [Saccharomyces cerevisiae]

Kim, S.; Noh, Y.; Koo, J.; Da Silva, N.; Yun, H. Effects of expression of lcb1/lcb2 and lac1/lag1 genes on the biosynthesis of ceramides (2011), Biotechnol. Bioprocess Eng., 16, 1-6.
Organisms: Saccharomyces cerevisiae, Saccharomyces cerevisiae KCCM 50515
Protein: gene tsc10 [Saccharomyces cerevisiae, Saccharomyces cerevisiae KCCM 50515]
Natural substrates and products: 3-oxosphinganine + NADPH + H+ -> D-erythro-dihydrosphingosine + L-threo-dihydrosphingosine + NADP+ [Saccharomyces cerevisiae, Saccharomyces cerevisiae KCCM 50515]
Cofactors: NADPH [Saccharomyces cerevisiae]
Variants: cobstruction of a tsc10 knockout mutant strain, analysis of lipid and ceramide profiles compared to wild-type strain, quantitative real time RT-PCR expression analysis, phenotype, overview [Saccharomyces cerevisiae]
Names used: 3-ketosphinganine reductase [Saccharomyces cerevisiae]

Timmins-Schiffman, E.; Roberts, S. Characterization of genes involved in ceramide metabolism in the Pacific oyster (Crassostrea gigas) (2012), BMC Res. Notes, 5, 502.
Organisms: Crassostrea gigas
Protein: S4SCP5
Natural substrates and products: 3-oxosphinganine + NADPH + H+ -> dihydrosphingosine + NADP+
Cofactors: NADPH
Function: physiological function (the enzyme is involved in de novo generation of ceramide and in invertebrate stress response)
Expression: up-regulated (the enzyme is upregulated showing increased expression during the bacterial challenge)
Source tissue: gill
Cloning: gene 3kdsr, DNA and amino acid sequence determination and analysis, sequence comparisons, quantitative expression analysis
Names used: 3-ketodihydrosphingosine reductase; 3KDSR

Chao, D.Y.; Gable, K.; Chen, M.; Baxter, I.; Dietrich, C.R.; Cahoon, E.B.; Guerinot, M.L.; Lahner, B.; Lue, S.; Markham, J.E.; Morrissey, J.; Han, G.; Gupta, S.D.; Harmon, J.M.; Jaworski, J.G.; Dunn, T.M.; Salt, D.E. Sphingolipids in the root play an important role in regulating the leaf ionome in Arabidopsis thaliana (2011), Plant Cell, 23, 1061-1081.
Organisms: Arabidopsis thaliana
Protein: genes At3g06060/TSC10A and At5g19200/TSC10B, i.e. tsc10A and tsc10B
Natural substrates and products: 3-oxosphinganine + NADPH + H+ -> D-erythro-dihydrosphingosine + L-threo-dihydrosphingosine + NADP+
Substrates and products: TSC10A lacks stereospecificity
Cofactors: NADPH
Function: malfunction (perturbation of sphingolipid biosynthesis in the Arabidopsis tsc10a mutant leads to an altered leaf ionome, including increases in Na, K, and Rb and decreases in Mg, Ca, Fe, and Mo, associated with increases in root suberin and alterations in Fe homeostasis. Loss of function of both TSC10A and TSC10B Is lethal in Arabidopsis thaliana); physiological function (3-KDS reductase is essential for sphingolipid biosynthesis. Reduced 3-KDS reductase activity in Arabidopsis thaliana roots drives changes in the leaf Ionome)
Localisation: endoplasmic reticulum membrane; the plant isozymes contain an N-terminal membrane-spanning domain, subcellular localization study, overview
Source tissue: leaf; the 3-KDS reductase genes are functionally redundant and ubiquitously expressed in Arabidopsis thaliana
Variants: identification of Arabidopsis thaliana leaf ionomic mutant 7113, termed tsc10a-1. Double mutant progeny plants lacking both genes are not recovered from crosses of single tsc10A and tsc10B mutants. Plant 3-KDS reductase activity is reduced to 10% of wild-type levels in the loss-of-function tsc10a mutant, leading to an altered sphingolipid profile
Cloning: genes At3g06060/TSC10A and At5g19200/TSC10B, i.e. tsc10A and tsc10B, expression of GFP-TSC10A and GFP-TSC10B in tsc10DELTA yeast mutant cells, heterologous expression of the two genes from Arabidopsis thaliana in 3-KDS reductase-deficient Saccharomyces cerevisiae mutant strain, tsc10DELTA, restores the enzyme activity
Names used: 3-KDS reductase; TSC10A